Coro1a (MGI:MGI:1345961)
Organism: Mus musculus
Type: Gene Ontology causal activity model

Annotated activities:
- Coro1a has actin filament binding [PMID 18836449]
- Coro1a has identical protein binding [PMID 15800061]
- Coro1a acts causally upstream of or within positive regulation of T cell activation [PMID 18199416]
- Coro1a acts causally upstream of or within leukocyte chemotaxis (results in movement of epithelial cell of pancreas) [PMID 16902139]
- Coro1a acts causally upstream of or within negative regulation of vesicle fusion [PMID 24270184]
- Coro1a acts causally upstream of or within actin filament organization (occurs in T cell) [PMID 18199416]
- Coro1a acts causally upstream of or within calcium ion transport (occurs in T cell) [PMID 18199416]
- Coro1a acts causally upstream of or within T cell homeostasis (occurs in blood; acts on population of epithelial cell of pancreas) [PMID 16902139]
- Coro1a acts causally upstream of or within regulation of actin filament polymerization [PMID 18836449]
- Coro1a acts causally upstream of or within cellular response to interleukin-4 [PMID 9798653]
- Coro1a acts causally upstream of or within nerve growth factor signaling pathway (occurs in sympathetic neuron) [PMID 24270184]
- Coro1a acts causally upstream of or within response to cytokine (occurs in thymocyte) [PMID 18836449]
- Coro1a acts causally upstream of or within calcium ion transport (occurs in thymocyte) [PMID 18836449]
- Coro1a acts causally upstream of or within T cell homeostasis (occurs in lymph node; acts on population of epithelial cell of pancreas) [PMID 16902139]
- Coro1a acts causally upstream of or within regulation of cell shape [PMID 18836449]
- Coro1a acts causally upstream of or within uropod organization [PMID 16902139]
- Coro1a acts causally upstream of or within cell migration (results in movement of thymocyte) [PMID 18836449]
- Coro1a acts causally upstream of or within T cell homeostasis (occurs in spleen; acts on population of epithelial cell of pancreas) [PMID 16902139]
- Coro1a acts causally upstream of or within negative regulation of neuron apoptotic process [PMID 24270184]
- Coro1a acts causally upstream of or within endocytic recycling (occurs in sympathetic neuron) [PMID 24270184]
- Coro1a acts causally upstream of or within positive regulation of T cell proliferation [PMID 18199416]
- Coro1a acts causally upstream of or within positive regulation of cell migration [PMID 18199416]
- Coro1a acts causally upstream of or within homeostasis of number of cells within a tissue [PMID 18836449]
- Coro1a acts causally upstream of or within regulation of release of sequestered calcium ion into cytosol [PMID 24270184]
- Coro1a acts causally upstream of or within regulation of actin polymerization or depolymerization [PMID 16902139]
- Coro1a has protein binding; input Arpc2 [PMID 18836449]
- Coro1a has protein binding; input Ntrk1 [PMID 24270184]
Other statements:
- Coro1a (located in actin cytoskeleton) [PMID 15800061]
- Coro1a (located in axon (part of sympathetic neuron)) [PMID 24270184]
- Coro1a (located in cell leading edge (part of T cell)) [PMID 18836449]
- Coro1a (located in cell-cell junction) [PMID 23793062]
- Coro1a (located in early endosome (part of sympathetic neuron)) [PMID 24270184]
- Coro1a (located in immunological synapse) [PMID 18199416]
- Coro1a (located in plasma membrane) [PMID 18199416]